Shh: innate immunity interactions
Curated in InnateDB. Organism: Mus musculus.

- Dnmt3b interacts with Shh (physical association; Shh dna). chromatin immunoprecipitation assay, stromal cell, bone marrow, PMID 28215635
- Shh interacts with Stat1 (physical association; Shh dna). chromatin immunoprecipitation assays, primary neuron, PMID 19800966